Vitamin B6 metabolism in an organism that the file does not name
Subsystem of OptFlux repository model iAL1006, a genome-scale metabolic model of an organism that the file does not name. It holds 9 reactions and 5 genes.

1. pyridoxal 5-phosphate synthase (r0496), EC 4.-.-.-, 2.6.-.-
   D-glyceraldehyde 3-phosphate_C3H7O6P + D-ribulose 5-phosphate_C5H11O8P + L-glutamine_C5H10N2O3 → 3 H2O_H2O + phosphate_H3O4P + pyridoxal 5'-phosphate_C8H10NO6P + L-glutamate_C5H9NO4  (cytosol)
   Genes: Pc22g15930 or Pc13g04060

2. pyridoxal-5'-phosphate phosphohydrolase (r0504), EC 3.1.3.74
   H2O_H2O + pyridoxal 5'-phosphate_C8H10NO6P → phosphate_H3O4P + pyridoxal_C8H9NO3  (cytosol)

3. pyridoxine:oxygen oxidoreductase (deaminating) (r0502), EC 1.4.3.5
   pyridoxal_C8H9NO3 + H2O2_H2O2 ⇌ pyridoxine_C8H11NO3 + O2_O2  (cytosol)
   Genes: Pc21g10250 or Pc20g03080

4. pyridoxine 5-phosphate:oxygen oxidoreductase (r0501), EC 1.4.3.5
   O2_O2 + pyridoxine 5'-phosphate_C8H12NO6P → pyridoxal 5'-phosphate_C8H10NO6P + H2O2_H2O2  (cytosol)
   Genes: Pc21g10250 or Pc20g03080

5. pyridoxamine:oxygen oxidoreductase (deaminating) (r0503), EC 1.4.3.5
   pyridoxal_C8H9NO3 + NH3_H3N + H2O2_H2O2 ⇌ H2O_H2O + O2_O2 + pyridoxamine_C8H12N2O2  (cytosol)
   Genes: Pc21g10250 or Pc20g03080

6. pyridoxamine-5'-phosphate:oxygen oxidoreductase (deaminating) (r0499), EC 1.4.3.5
   H2O_H2O + O2_O2 + pyridoxamine 5'-phosphate_C8H13N2O5P → pyridoxal 5'-phosphate_C8H10NO6P + NH3_H3N + H2O2_H2O2  (cytosol)
   Genes: Pc21g10250 or Pc20g03080

7. ATP:pyridoxal 5'-phosphotransferase (r0497), EC 2.7.1.35
   pyridoxamine_C8H12N2O2 + ATP_C10H16N5O13P3 → pyridoxamine 5'-phosphate_C8H13N2O5P + ADP_C10H15N5O10P2  (cytosol)
   Genes: Pc22g25550

8. ATP:pyridoxine 5'-phosphotransferase (r0500), EC 2.7.1.35
   pyridoxine_C8H11NO3 + ATP_C10H16N5O13P3 → pyridoxine 5'-phosphate_C8H12NO6P + ADP_C10H15N5O10P2  (cytosol)
   Genes: Pc22g25550

9. ATP:pyridoxal 5'-phosphotransferase (r0498), EC 2.7.1.35
   pyridoxal_C8H9NO3 + ATP_C10H16N5O13P3 → pyridoxal 5'-phosphate_C8H10NO6P + ADP_C10H15N5O10P2  (cytosol)
   Genes: Pc22g25550

Genes: Pc22g25550, Pc21g10250, Pc20g03080, Pc22g15930, Pc13g04060